TTC7A mutations disrupt intestinal epithelial apicobasal polarity
TTC7A mutations disrupt intestinal epithelial apicobasal polarity . Amélie E. Bigorgne, et al. J Clin Invest. 2014 Jan 2;124(1):328-337. PMC3871247, F6

Modulation of cytoskeleton assembly is required for the coordination of cell adhesion, polarization and migration. The active form of RhoA (RhoA-GTP) activates ROCK and interacts with the integrin intracellular signaling pathway. RhoA also modulates cytoskeleton reorganization via focal adhesion kinase (FAK) activation and front-rear polarity via phosphorylation of phosphatase and tensin homolog (PTEN). Phosphorylation of ROCK’s downstream effector MLC is required for the assembly of actomyosin complexes. ROCK downregulates the MLC phosphatase (MLCPase), resulting in an increase in phosphorylated MLC, cell contraction, actin organization, stress fiber formation, and focal adhesions, which confer contractility and migration properties to the cell. Phosphorylation of ROCK’s downstream effector ERM has a role in microvilli formation. Phosphorylated LIM domain kinase (LIM-K) phosphorylates and thus deactivates the actin-depolymerizing protein cofilin. Y-27632 blocks Rho-induced actomyosin activation. These data support a role for TTC7A in the downregulation of ROCK activity. Activation and inactivation are shown as arrowheads and blunted lines, respectively. MLCK, myosin light chain kinase; NHE1, Na+/H+ exchange protein.

Automatic matches of the figure's words to Homo sapiens gene names (unchecked): RHOA, RHO, TTC7A, PTEN
